3-(2-(dimethylamino)isopropoxy)-1-hydroxybenzo(b)naphtho(2,3-d)furan-6,11-dione
Homo sapiens, Comparative Toxicogenomics Database, MeSH C560905

3-(2-(dimethylamino)isopropoxy)-1-hydroxybenzo(b)naphtho(2,3-d)furan-6,11-dione results in decreased expression of protein:
- CCND1, CDK2, CDK4, MYC (PMID 21600193)

3-(2-(dimethylamino)isopropoxy)-1-hydroxybenzo(b)naphtho(2,3-d)furan-6,11-dione results in decreased activity of protein:
- EGFR, MTOR (PMID 21600193)

3-(2-(dimethylamino)isopropoxy)-1-hydroxybenzo(b)naphtho(2,3-d)furan-6,11-dione results in decreased phosphorylation of protein:
- RB1 (PMID 21600193)
